Kinetic measurements of one enzymatic reaction
Pseudomonas putida: benzoylformate decarboxylase (EC 4.1.1.7), mdlC (P20906). Source: Exchanging the substrate specificities of pyruvate decarboxylase from Zymomonas mobilis and benzoylformate decarboxylase from Pseudomonas putida (PMID 15930043).
  - forward direction; rate law Michaelis-Menten; recombinant; pH 6, 30 °C; concentration(2-Keto-4-methylhexanoic acid) 0.03 M, kcat 8.6 s^-1
  - forward direction
Zymomonas mobilis: pyruvate decarboxylase (EC 4.1.1.1), pdc (P06672). Source: Exchanging the substrate specificities of pyruvate decarboxylase from Zymomonas mobilis and benzoylformate decarboxylase from Pseudomonas putida (PMID 15930043).
  - forward direction; rate law Michaelis-Menten; recombinant; pH 6.5, 30 °C; kcat 0.4 s^-1, kcat/Km(2-Keto-4-methylhexanoic acid) 0 to 10 M^-1 s^-1, concentration(2-Keto-4-methylhexanoic acid) 0.03 M
  - forward direction

Reaction: 2-Keto-4-methylhexanoic acid <-> CO2 + 3-Methylpentanal (SABIO-RK)
MetaNetX Reaction: MNXR130162